MNXR95953: Arginine mitochondrial transport via proton symport

Reaction: PMF [side 1] + L-arginine [side 1] = PMF [side 2] + L-arginine [side 2]
Mass and charge balanced. Transport between compartments.
Compounds:
- PMF (MNXM01; mnx:PMF), H, charge 1, SMILES [H+]
- L-arginine (MNXM739527; chebi:32682), C6H15N4O2, charge 1, SMILES NC(=[NH2+])NCCC[C@H]([NH3+])C(=O)[O-]

The same reaction in each source database:
- BiGG ARGt2m (Arginine mitochondrial transport via proton symport): L-Arginine [mitochondrion] + H+ [mitochondrion] = L-Arginine [cytosol] + H+ [cytosol]
- BiGG ARGt2pp (L lysine transport in via proton symport periplasm): L-Arginine [cytosol] + H+ [cytosol] = L-Arginine [periplasm] + H+ [periplasm]
- BiGG ARGt2r (L arganine reversible transport via proton symport): L-Arginine [cytosol] + H+ [cytosol] = L-Arginine [extracellular] + H+ [extracellular]
- MetaCyc RXN-22625 (L-arginine:proton symport): L-arginine [outside] + H+ [outside] => L-arginine [inside] + H+ [inside]
- ModelSEED rxn05303 (TRANS-RXNBWI-115637.ce.maizeexp.ARG_ARG; Basic amino-acid permease; L-arganine reversible transport via proton symport; L-arganinereversibletransportviaprotonsymport; L-arginine transport in via proton symport; arginine transport via proton symport): L-Arginine [outside] + H+ [outside] = L-Arginine [inside] + H+ [inside]
- ModelSEED rxn09783 (arginine mitochondrial transport via proton symport; ARGt2m; Basic amino-acid permease; L-arganine reversible transport via proton symport; L-arganinereversibletransportviaprotonsymport; L-arginine transport in via proton symport; arginine transport via proton symport): L-Arginine [inside] + H+ [inside] = L-Arginine [outside] + H+ [outside]
- VMH ARGt2: h [extracellular] + L-arginine [extracellular] => h [cytosol] + L-arginine [cytosol]
- VMH ARGt2pp: h [periplasm] + L-arginine [periplasm] => h [cytosol] + L-arginine [cytosol]
- VMH ARGt2r: h [extracellular] + L-arginine [extracellular] => h [cytosol] + L-arginine [cytosol]
- VMH ARGt2rpp: h [periplasm] + L-arginine [periplasm] => h [cytosol] + L-arginine [cytosol]
